MNXR194685: reaction in the MetaNetX namespace

Reaction: acetyl-CoA (MNXM1104266) + malonyl-CoA (MNXM1106093) + L-tryptophan (MNXM741553) = cyclo-acetoacetyl-L-tryptophan (MNXM1363693) + CO2 (MNXM13) + 2 CoA (MNXM727276) + H2O (WATER)
Mass and charge balanced.

The same reaction in each source database:
- Rhea 66900: L-tryptophan + malonyl-CoA + acetyl-CoA = cyclo-acetoacetyl-L-tryptophan + CO2 + 2 CoA + H2O
